Regulon: ykoK regulon
Species: Clostridium cellulolyticum H10
Database: RegPrecise 3
Biological process: Magnesium homeostasis
Effector: Magnesium ion, (Mg2+)
Regulator family: RF00380
Regulog: ykoK - Clostridiaceae
Regulator type: RNA regulatory element
Size: 1 genes in 1 operons
Method: comparative genomics reconstruction; positions are relative to the first gene's start codon

Regulated operons:
- corA. Element: ACTAAATATTCGTTA... at -388 (score 154.3). Genes: corA (Ccel_2001): Magnesium and cobalt transport protein CorA.
